Reaction catalysed:
- O-phospho-L-seryl-tRNA(Sec) + selenophosphate + H2O = L-selenocysteinyl-tRNA(Sec) + 2 phosphate
Rhea reactions: O-phospho-L-seryl-tRNA(Sec) + selenophosphate + H2O = L-selenocysteinyl-tRNA(Sec) + 2 phosphate (RHEA:25041)
Cofactors recorded on its proteins: pyridoxal 5'-phosphate (12)
Pathways recorded on its proteins:
- Aminoacyl-tRNA biosynthesis; selenocysteinyl-tRNA(Sec) biosynthesis; selenocysteinyl-tRNA(Sec) from L-seryl-tRNA(Sec) (archaeal/eukaryal route) (12)

Swiss-Prot proteins (12 in 12 organisms):
- Caenorhabditis briggsae: secs-1 (Q61JN8)
- Caenorhabditis elegans: secs-1 (Q18953)
- Danio rerio (Zebrafish) (Brachydanio rerio): sepsecs (Q803A7)
- Dictyostelium discoideum (Social amoeba): sepsecs (Q54VQ6)
- Homo sapiens (Human): SEPSECS (Q9HD40)
- Leishmania donovani: SepSecS (A0A3S7WQS5)
- Methanocaldococcus jannaschii (strain ATCC 43067 / DSM 2661 / JAL-1 / JCM 10045 / NBRC 100440) (Methanococcus jannaschii): spcS (Q58027)
- Methanococcus maripaludis (strain DSM 14266 / JCM 13030 / NBRC 101832 / S2 / LL): spcS (Q6LZM9)
- Methanopyrus kandleri (strain AV19 / DSM 6324 / JCM 9639 / NBRC 100938): spcS (Q8TXK0)
- Mus musculus (Mouse): Sepsecs (Q6P6M7)
- Pongo abelii (Sumatran orangutan) (Pongo pygmaeus abelii): SEPSECS (Q5RAK7)
- Xenopus tropicalis (Western clawed frog) (Silurana tropicalis): sepsecs (Q28EN2)

This is EC 2.9.1.2, O-phospho-L-seryl-tRNA(Sec):L-selenocysteinyl-tRNA synthase.
Other names: O-phosphoseryl-tRNA:selenocysteinyl-tRNA synthase; O-phosphoseryl-tRNA(Sec) selenium transferase; SepSecS
Class: Transferases (EC 2.-.-.-) > Transferring selenium-containing groups (EC 2.9.-.-) > Selenotransferases (EC 2.9.1.-)
Comments:
- In archaea and eukarya selenocysteine formation is achieved by a two-step process: EC 2.7.1.164 phosphorylates the endogenous L-seryl-tRNA(Sec) to O-phospho-L-seryl-tRNA(Sec), and then this misacylated amino acid-tRNA species is converted to L-selenocysteinyl-tRNA(Sec) by Sep-tRNA:Sec-tRNA synthase.
- Formerly EC 2.9.1.n1.
